hsa-miR-515-3p
Mus musculus, miRTarBase

Content: experimentally tested microRNA to target interactions; genes are those of the organism named

Weak evidence from HITS-CLIP聽, PMID 24038734 (1):
- Piwil2 (piwi-like RNA-mediated gene silencing 2)
